Graphene Family Nanomaterials in Ocular Applications: Physicochemical Properties and Toxicity
Graphene Family Nanomaterials in Ocular Applications: Physicochemical Properties and Toxicity. Sedigheh Borandeh, et al. Chem Res Toxicol. 2021 Jun 21;34(6):1386-1402. PMC8382253, F8

(a) HTCC/Ag/GO/Vor synthesis pathway. (b) Schematic demonstration of drug loaded contact lenses and controlled drug release. Reprinted with permission from ref (). Copyright 2016 American Chemical Society.

Candidate Mus musculus genes, from OCR of the figure and alias matching: fa, Cs, ag, soo
